Organism: Pseudomonas aeruginosa PAO1
Location: Cell inner membrane; Multi-pass membrane protein
General function: Involved in amino acid transmembrane transporter activity
Specific function: Involved in transporting tryptophan across the cytoplasmic membrane

Reactions
L-tryptophan[periplasm] + H+[periplasm] => L-tryptophan[cytosol] + H+[cytosol]

Metabolites
Hydrogen ion; Indole; L-Tryptophan

Gene Ontology
Component: cell part; integral to membrane; integral to plasma membrane; intrinsic to membrane; membrane; membrane part
Function: active transmembrane transporter activity; amine transmembrane transporter activity; amino acid transmembrane transporter activity; aromatic amino acid transmembrane transporter activity; transmembrane transporter activity; transporter activity
Process: amine transport; amino acid transport; aromatic amino acid transport; establishment of localization; transport

Protein: Tryptophan-specific transport protein (mtr, PA5434); also called Tryptophan permease